Resveratrol (part 4 of 12)
Rattus norvegicus, Comparative Toxicogenomics Database, MeSH D000077185

- [zinc protoporphyrin results in decreased activity of HMOX1 protein] which results in decreased susceptibility to Resveratrol (PMID 23691207)
- [Resveratrol co-treated with Streptozocin] results in increased expression of HOPX mRNA (PMID 25905778)
- Resveratrol inhibits the reaction [HSD11B1 protein results in increased chemical synthesis of Corticosterone] (PMID 23814014)
- Resveratrol inhibits the reaction [HSD11B1 protein results in increased metabolism of 11-dehydrocorticosterone] (PMID 23814014)
- [Resveratrol co-treated with Streptozocin] results in decreased expression of HSD17B2 mRNA (PMID 25905778)
- [Simvastatin co-treated with Resveratrol] results in decreased expression of HSD3B1 mRNA (PMID 24524197)
- Resveratrol promotes the reaction [Diethylhexyl Phthalate results in increased expression of HSP90AB1 mRNA] (PMID 26361869)
- Resveratrol promotes the reaction [Diethylhexyl Phthalate results in increased expression of HSPA1A mRNA] (PMID 26361869)
- 2-(4-morpholinyl)-8-phenyl-4H-1-benzopyran-4-one inhibits the reaction [Resveratrol inhibits the reaction [Cadmium Chloride results in increased expression of HSPA5 protein]] (PMID 31433112)
- 6-chloro-2,3,4,9-tetrahydro-1H-carbazole-1-carboxamide inhibits the reaction [Resveratrol inhibits the reaction [Cadmium Chloride results in increased expression of HSPA5 protein]] (PMID 31433112)
- dorsomorphin inhibits the reaction [Resveratrol inhibits the reaction [Cadmium Chloride results in increased expression of HSPA5 protein]] (PMID 31433112)
- Resveratrol inhibits the reaction [Cadmium Chloride results in increased expression of HSPA5 mRNA] (PMID 31433112)
- Resveratrol inhibits the reaction [Cadmium Chloride results in increased expression of HSPA5 protein] (PMID 31433112)
- Resveratrol inhibits the reaction [Dietary Fats results in increased expression of HSPA5 protein] (PMID 26055348)
- Resveratrol inhibits the reaction [Oxidopamine results in increased expression of HSPA5 protein] (PMID 34302886)
- Resveratrol inhibits the reaction [Rotenone results in increased expression of HSPA5 mRNA] (PMID 27016191)
- Resveratrol inhibits the reaction [[Oxygen deficiency co-treated with Glucose deficiency co-treated with Oxygen] results in increased expression of HSPB1 mRNA] (PMID 23421680)
- Resveratrol inhibits the reaction [[Oxygen deficiency co-treated with Glucose deficiency co-treated with Oxygen] results in increased expression of HSPB1 protein] (PMID 23421680)
- Resveratrol inhibits the reaction [Adenosine Triphosphate results in increased expression of HSPD1 protein] (PMID 16178011)
- Resveratrol promotes the reaction [Diethylhexyl Phthalate results in increased expression of HSPD1 mRNA] (PMID 26361869)
- chromium mesoporphyrin inhibits the reaction [Resveratrol results in decreased activity of ICAM1 protein] (PMID 20117814)
- chromium mesoporphyrin inhibits the reaction [Resveratrol results in decreased expression of ICAM1 protein] (PMID 21192278)
- Fulvestrant inhibits the reaction [Resveratrol results in decreased expression of ICAM1 protein] (PMID 18277952, 21192278)
- Resveratrol inhibits the reaction [[Cholesterol co-treated with Ergosterol] results in increased expression of ICAM1 mRNA] (PMID 25833014)
- Resveratrol inhibits the reaction [[Cholesterol co-treated with Ergosterol] results in increased expression of ICAM1 protein] (PMID 25833014)
- Resveratrol inhibits the reaction [Fructose results in increased expression of ICAM1 protein modified form] (PMID 25108154)
- Resveratrol inhibits the reaction [Streptozocin results in increased expression of ICAM1 protein] (PMID 24513509)
- Resveratrol inhibits the reaction [Tobacco Smoke Pollution results in increased expression of ICAM1 mRNA] (PMID 18424637)
- Resveratrol inhibits the reaction [Trinitrobenzenesulfonic Acid results in increased expression of ICAM1 protein] (PMID 22029500)
- Resveratrol promotes the reaction [TNF protein results in increased expression of ICAM1 mRNA] (PMID 16178859)
- SB 203580 inhibits the reaction [Resveratrol results in decreased expression of ICAM1 protein] (PMID 21192278)
- Wortmannin inhibits the reaction [Resveratrol results in decreased activity of ICAM1 protein] (PMID 20117814)
- [Resveratrol co-treated with Streptozocin] results in increased expression of IFITM3 mRNA (PMID 25905778)
- Resveratrol inhibits the reaction [[IL1B protein co-treated with IFNG protein] results in increased expression of NOS2 mRNA] (PMID 26283207)
- Resveratrol inhibits the reaction [[IL1B protein co-treated with IFNG protein] results in increased expression of NOS2 protein] (PMID 26283207)
- Resveratrol inhibits the reaction [[Lipopolysaccharides co-treated with IFNG protein co-treated with TNF protein] results in increased abundance of Nitric Oxide] (PMID 16366677)
- Resveratrol inhibits the reaction [[Lipopolysaccharides co-treated with IFNG protein co-treated with TNF protein] results in increased abundance of Reactive Oxygen Species] (PMID 16366677)
- Resveratrol inhibits the reaction [[Lipopolysaccharides co-treated with IFNG protein co-treated with TNF protein] results in increased expression of NOS2 mRNA] (PMID 16366677)
- Resveratrol inhibits the reaction [[Lipopolysaccharides co-treated with IFNG protein co-treated with TNF protein] results in increased expression of NOS2 protein] (PMID 16366677)
- Resveratrol inhibits the reaction [sulfoxaflor results in increased expression of IFNG protein] (PMID 33733559)
- Resveratrol promotes the reaction [[Lipopolysaccharides co-treated with IFNG protein co-treated with TNF protein] results in increased expression of SOD2 protein] (PMID 16366677)
- Resveratrol inhibits the reaction [Dihydrotestosterone results in increased secretion of IGF1 protein] (PMID 25667201)
- Resveratrol inhibits the reaction [IGF1 protein results in increased expression of RPS6KB1 protein modified form] (PMID 25394677)
- Resveratrol inhibits the reaction [IGF1 protein results in increased phosphorylation of MAPK1 protein] (PMID 16626303)
- Resveratrol inhibits the reaction [IGF1 protein results in increased phosphorylation of MAPK3 protein] (PMID 16626303)
- Resveratrol inhibits the reaction [bisphenol A results in decreased expression of IGF1R mRNA] (PMID 37570835)
- [Resveratrol co-treated with Streptozocin] results in decreased expression of IGF2BP3 mRNA (PMID 25905778)
- Resveratrol inhibits the reaction [INS1 protein results in decreased expression of IGFBP1 mRNA] (PMID 16626303)
- [Resveratrol co-treated with Streptozocin] results in increased expression of IGFBP2 mRNA (PMID 25905778)
- [Resveratrol co-treated with Streptozocin] results in increased expression of IGSF6 mRNA (PMID 25905778)
- [Resveratrol co-treated with Ceruletide] results in increased expression of IL10 protein (PMID 24234420)
- [Resveratrol co-treated with raspberry ketone] inhibits the reaction [Carbon Tetrachloride results in decreased expression of IL10 mRNA] (PMID 37009719)
- Resveratrol inhibits the reaction [Carbon Tetrachloride results in decreased expression of IL10 mRNA] (PMID 37009719)
- Resveratrol inhibits the reaction [sulfoxaflor results in increased expression of IL10 protein] (PMID 33733559)
- Resveratrol inhibits the reaction [Dibutyl Phthalate results in increased expression of IL13 protein] (PMID 33254669)
- Resveratrol inhibits the reaction [dinitrophenyl-human serum albumin conjugate results in increased secretion of IL13 protein] (PMID 26621445)
- Resveratrol inhibits the reaction [[Oxygen deficiency co-treated with Blood Glucose deficiency] results in increased expression of IL18 mRNA] (PMID 26464617)
- Resveratrol inhibits the reaction [[Oxygen deficiency co-treated with Blood Glucose deficiency] results in increased expression of IL18 protein] (PMID 26464617)
- [Fish Oils co-treated with Resveratrol] inhibits the reaction [Dietary Fats results in increased expression of IL1B protein] (PMID 23551926)
- Resveratrol affects the reaction [lipopolysaccharide, Escherichia coli O111 B4 results in increased expression of IL1B mRNA] (PMID 15734790)
- [Resveratrol co-treated with raspberry ketone] inhibits the reaction [Carbon Tetrachloride results in increased expression of IL1B mRNA] (PMID 37009719)
- [Resveratrol co-treated with Streptozocin] results in increased expression of IL1B mRNA (PMID 25905778)
- Resveratrol inhibits the reaction [Ammonia results in increased secretion of IL1B protein] (PMID 23284918)
- Resveratrol inhibits the reaction [Bleomycin results in increased expression of IL1B protein] (PMID 17035056)
- Resveratrol inhibits the reaction [Carbon Tetrachloride results in increased expression of IL1B mRNA] (PMID 37009719)
- Resveratrol inhibits the reaction [Ceruletide results in increased expression of IL1B protein] (PMID 24234420)
- Resveratrol inhibits the reaction [[Cholesterol co-treated with Ergosterol] results in increased expression of and results in increased secretion of IL1B protein] (PMID 25833014)
- Resveratrol inhibits the reaction [[Cholesterol co-treated with Ergosterol] results in increased expression of IL1B mRNA] (PMID 25833014)
- Resveratrol inhibits the reaction [chromium hexavalent ion results in increased expression of IL1B protein] (PMID 35024197)
- Resveratrol inhibits the reaction [Cisplatin results in increased expression of IL1B protein] (PMID 33587916)
- Resveratrol inhibits the reaction [Dietary Fats results in increased expression of IL1B protein] (PMID 23551926, 26055348)
- Resveratrol inhibits the reaction [Dimethylnitrosamine results in increased expression of IL1B mRNA] (PMID 20422370)
- Resveratrol inhibits the reaction [Ethanol results in increased expression of IL1B] (PMID 23422878)
- Resveratrol inhibits the reaction [Fenitrothion results in increased expression of IL1B protein] (PMID 34968465)
- Resveratrol inhibits the reaction [Ifosfamide results in increased secretion of IL1B protein] (PMID 17481685)
- Resveratrol inhibits the reaction [[IL1B protein co-treated with TNF protein] results in increased expression of MAPK1 protein modified form] (PMID 27093858)
- Resveratrol inhibits the reaction [[IL1B protein co-treated with TNF protein] results in increased expression of MAPK3 protein modified form] (PMID 27093858)
- Resveratrol inhibits the reaction [[IL1B protein co-treated with TNF protein] results in increased expression of MAPK8 protein modified form] (PMID 27093858)
- Resveratrol inhibits the reaction [[IL1B protein co-treated with TNF protein] results in increased expression of MAPK9 protein modified form] (PMID 27093858)
- Resveratrol inhibits the reaction [lipopolysaccharide, E coli O55-B5 results in increased expression of IL1B protein] (PMID 15971681)
- Resveratrol inhibits the reaction [lipopolysaccharide, Escherichia coli O111 B4 results in increased expression of IL1B protein] (PMID 15734790)
- Resveratrol inhibits the reaction [Methotrexate results in increased expression of IL1B] (PMID 26517535)
- Resveratrol inhibits the reaction [Morphine results in increased expression of IL1B mRNA] (PMID 22713680)
- Resveratrol inhibits the reaction [[Niacinamide co-treated with Streptozocin] results in increased expression of IL1B protein] (PMID 20307516)
- Resveratrol inhibits the reaction [Oxidopamine results in increased expression of IL1B protein] (PMID 34302886)
- Resveratrol inhibits the reaction [[[Oxygen deficiency co-treated with Blood Glucose deficiency] co-treated with [Oxygen co-treated with Blood Glucose]] results in increased secretion of IL1B protein] (PMID 27064547)
- Resveratrol inhibits the reaction [[Oxygen deficiency co-treated with Blood Glucose deficiency] results in increased expression of IL1B mRNA] (PMID 26464617)
- Resveratrol inhibits the reaction [[Oxygen deficiency co-treated with Blood Glucose deficiency] results in increased expression of IL1B protein] (PMID 26464617)
- Resveratrol inhibits the reaction [[Oxygen deficiency co-treated with Oxygen] results in increased secretion of IL1B protein] (PMID 27064547)
- Resveratrol inhibits the reaction [Pilocarpine results in increased expression of IL1B mRNA] (PMID 23211629)
- Resveratrol inhibits the reaction [Pilocarpine results in increased expression of IL1B protein] (PMID 23211629)
- Resveratrol inhibits the reaction [Rotenone results in increased expression of IL1B protein] (PMID 27016191)
- Resveratrol inhibits the reaction [[Streptozocin co-treated with Niacinamide] results in increased expression of IL1B protein] (PMID 21439372)
- Resveratrol inhibits the reaction [sulfoxaflor results in increased expression of IL1B protein] (PMID 33733559)
- Resveratrol inhibits the reaction [Tobacco Smoke Pollution results in increased expression of IL1B mRNA] (PMID 18424637)
- Resveratrol promotes the reaction [Acetic Acid results in increased expression of IL1B protein] (PMID 11376495)
- Resveratrol inhibits the reaction [dinitrophenyl-human serum albumin conjugate results in increased secretion of IL3 protein] (PMID 26621445)
- Resveratrol inhibits the reaction [Dibutyl Phthalate results in increased expression of IL4 protein] (PMID 33254669)
- Resveratrol inhibits the reaction [dinitrophenyl-human serum albumin conjugate results in increased secretion of IL4 protein] (PMID 26621445)
- Resveratrol inhibits the reaction [Streptozocin results in decreased expression of IL4] (PMID 25191525)
- chromium mesoporphyrin inhibits the reaction [Resveratrol results in decreased activity of IL6 protein] (PMID 20117814)
- chromium mesoporphyrin inhibits the reaction [Resveratrol results in decreased expression of IL6 protein] (PMID 21192278)
- Fulvestrant inhibits the reaction [Resveratrol results in decreased expression of IL6 protein] (PMID 18277952, 21192278)
- Leuprolide inhibits the reaction [Resveratrol results in decreased expression of IL6 protein] (PMID 25462211)
- Resveratrol affects the reaction [lipopolysaccharide, Escherichia coli O111 B4 results in increased expression of IL6 mRNA] (PMID 15734790)
- Resveratrol affects the reaction [sulfoxaflor results in increased expression of IL6 protein] (PMID 33733559)
- [Resveratrol co-treated with Phenylephrine] results in increased expression of IL6 mRNA (PMID 22748497)
- [Resveratrol co-treated with raspberry ketone] inhibits the reaction [Carbon Tetrachloride results in increased expression of IL6 mRNA] (PMID 37009719)
- Resveratrol inhibits the reaction [1-Naphthylisothiocyanate results in increased expression of IL6 protein] (PMID 25418378)
- Resveratrol inhibits the reaction [3'-O-(4-benzoyl)benzoyladenosine 5'-triphosphate promotes the reaction [[Oleic Acid co-treated with Palmitic Acid] results in increased secretion of IL6 protein]] (PMID 25348860)
- Resveratrol inhibits the reaction [Adenosine Triphosphate promotes the reaction [[Oleic Acid co-treated with Palmitic Acid] results in increased secretion of IL6 protein]] (PMID 25348860)
- Resveratrol inhibits the reaction [Ammonia results in increased secretion of IL6 protein] (PMID 23284918)
- Resveratrol inhibits the reaction [bisphenol A results in decreased expression of IL6 protein] (PMID 37570835)
- Resveratrol inhibits the reaction [Bleomycin results in increased expression of IL6 protein] (PMID 17035056)
- Resveratrol inhibits the reaction [Carbon Tetrachloride results in increased expression of IL6 mRNA] (PMID 37009719)
- Resveratrol inhibits the reaction [Cisplatin results in increased expression of IL6 protein] (PMID 33587916)
- Resveratrol inhibits the reaction [Fenitrothion results in increased expression of IL6 protein] (PMID 34968465)
- Resveratrol inhibits the reaction [Fructose results in increased expression of IL6 protein] (PMID 25108154)
- Resveratrol inhibits the reaction [Ifosfamide results in increased secretion of IL6 protein] (PMID 17481685)
- Resveratrol inhibits the reaction [Leuprolide results in decreased expression of IL6 protein] (PMID 25462211)
- Resveratrol inhibits the reaction [lipopolysaccharide, E coli O55-B5 results in increased expression of IL6 protein] (PMID 15971681)
- Resveratrol inhibits the reaction [Morphine results in increased expression of IL6 mRNA] (PMID 22713680)
- Resveratrol inhibits the reaction [[Niacinamide co-treated with Streptozocin] results in increased expression of IL6 protein] (PMID 20307516)
- Resveratrol inhibits the reaction [[Oxygen deficiency co-treated with Glucose deficiency co-treated with Oxygen] results in increased expression of IL6 mRNA] (PMID 11108930)
- Resveratrol inhibits the reaction [[Oxygen deficiency co-treated with Glucose deficiency co-treated with Oxygen] results in increased secretion of IL6 protein] (PMID 11108930)
- Resveratrol inhibits the reaction [Palmitic Acid results in increased expression of IL6 mRNA] (PMID 25108154)
- Resveratrol inhibits the reaction [[Streptozocin co-treated with Niacinamide] results in increased expression of IL6 protein] (PMID 21439372)
- Resveratrol inhibits the reaction [Tobacco Smoke Pollution results in increased expression of IL6 mRNA] (PMID 18424637)
- SB 203580 inhibits the reaction [Resveratrol results in decreased expression of IL6 protein] (PMID 21192278)
- SIRT1 protein promotes the reaction [Resveratrol inhibits the reaction [Tobacco Smoke Pollution results in increased expression of IL6 mRNA]] (PMID 18424637)
- Wortmannin inhibits the reaction [Resveratrol results in decreased activity of IL6 protein] (PMID 20117814)
- Resveratrol inhibits the reaction [bisphenol A results in increased expression of INS1 protein] (PMID 37570835)
- Resveratrol inhibits the reaction [Diazinon results in increased expression of INS1 protein] (PMID 35403302)
- Resveratrol inhibits the reaction [Dietary Fats inhibits the reaction [Glucose results in increased secretion of INS1 protein]] (PMID 25228148)
- Resveratrol inhibits the reaction [Dietary Fats results in increased secretion of INS1 protein] (PMID 25228148)
- Resveratrol inhibits the reaction [Fructose results in increased expression of INS1 protein] (PMID 26488877)
- Resveratrol inhibits the reaction [Glucose results in increased secretion of INS1 protein] (PMID 17069794, 17578889)
- Resveratrol inhibits the reaction [INS1 protein promotes the reaction [IRS1 protein binds to PIK3R1 protein]] (PMID 16626303)
- Resveratrol inhibits the reaction [INS1 protein results in decreased expression of PCK1 mRNA] (PMID 16626303)
- Resveratrol inhibits the reaction [INS1 protein results in increased phosphorylation of MAPK1 protein] (PMID 16626303)
- Resveratrol inhibits the reaction [INS1 protein results in increased phosphorylation of MAPK3 protein] (PMID 16626303)
- Resveratrol inhibits the reaction [[Streptozocin co-treated with Niacinamide] results in decreased expression of INS1 protein] (PMID 25999625)
- Tetradecanoylphorbol Acetate inhibits the reaction [Resveratrol inhibits the reaction [Glucose results in increased secretion of INS1 protein]] (PMID 17069794)
- Fulvestrant inhibits the reaction [Resveratrol results in increased phosphorylation of INSR protein] (PMID 18426865)
- Resveratrol inhibits the reaction [Oxygen deficiency results in increased expression of INSR protein] (PMID 25352008)
- Resveratrol inhibits the reaction [lipopolysaccharide, E coli O55-B5 results in increased expression of IRAK1 protein] (PMID 20035708)
- [Resveratrol co-treated with Streptozocin] results in increased expression of IRF1 mRNA (PMID 25905778)
- [Fructose co-treated with Resveratrol] results in increased expression of IRS1 mRNA (PMID 26488877)
- Resveratrol inhibits the reaction [High Fructose Corn Syrup results in decreased expression of IRS1 mRNA] (PMID 25238689)
- Resveratrol inhibits the reaction [High Fructose Corn Syrup results in decreased expression of IRS1 protein] (PMID 25238689)
- Resveratrol inhibits the reaction [Streptozocin results in decreased expression of IRS1 mRNA] (PMID 26071184)
- Resveratrol inhibits the reaction [Streptozocin results in decreased expression of IRS1 protein] (PMID 26071184)
- Resveratrol inhibits the reaction [Fructose results in decreased expression of IRS2 mRNA] (PMID 26488877)
- Resveratrol inhibits the reaction [Streptozocin results in decreased expression of IRS2 mRNA] (PMID 26071184)
- [Resveratrol co-treated with Streptozocin] results in increased expression of ITGAL mRNA (PMID 25905778)
- Resveratrol affects the reaction [sulfoxaflor results in increased expression of ITGAM mRNA] (PMID 33733559)
- Resveratrol inhibits the reaction [[Oxygen deficiency co-treated with Blood Glucose deficiency] results in increased expression of ITGAM protein] (PMID 25727173)
- [Resveratrol co-treated with Streptozocin] results in increased expression of ITGB2 mRNA (PMID 25905778)
- Resveratrol inhibits the reaction [Dibutyl Phthalate results in increased expression of JAK1 protein] (PMID 33254669)
- Resveratrol inhibits the reaction [Fenitrothion results in increased expression of JKAMP mRNA] (PMID 34968465)
- JUN protein affects the reaction [Resveratrol results in increased expression of KL] (PMID 24911970)
- JUN protein promotes the reaction [Resveratrol inhibits the reaction [2,2',3,5',6-pentachlorobiphenyl results in increased expression of REST mRNA]] (PMID 26307266)
- JUN protein promotes the reaction [Resveratrol inhibits the reaction [2,2',3,5',6-pentachlorobiphenyl results in increased expression of REST protein]] (PMID 26307266)
- JUN protein results in increased susceptibility to Resveratrol (PMID 26307266)
- Resveratrol affects the localization of and results in increased expression of JUN protein modified form (PMID 24911970)
- Resveratrol inhibits the reaction [2,2',3,5',6-pentachlorobiphenyl results in decreased expression of JUN protein modified form] (PMID 26307266)
- Resveratrol inhibits the reaction [Streptozocin results in increased expression of JUN protein] (PMID 26499206)
- Resveratrol promotes the reaction [JUN protein binds to KL promoter] (PMID 24911970)
- Resveratrol inhibits the reaction [Dietary Fats results in increased expression of KEAP1 protein] (PMID 23551926)
- Resveratrol inhibits the reaction [[Streptozocin co-treated with Niacinamide] results in increased expression of KEAP1 mRNA] (PMID 21439372)
- Resveratrol inhibits the reaction [[Streptozocin co-treated with Niacinamide] results in increased expression of KEAP1 protein] (PMID 21439372)
- Resveratrol inhibits the reaction [2,5-hexanedione results in decreased expression of KIT protein] (PMID 17725299)
- Resveratrol inhibits the reaction [Dibutyl Phthalate results in decreased expression of KIT protein] (PMID 24285609)
- [Resveratrol co-treated with Streptozocin] results in increased expression of KLF4 mRNA (PMID 25905778)
- [Resveratrol co-treated with Streptozocin] results in increased expression of KRT19 mRNA (PMID 25905778)
- [Resveratrol co-treated with Streptozocin] results in decreased expression of KYNU mRNA (PMID 25905778)
- [Resveratrol co-treated with Streptozocin] results in increased expression of LAPTM5 mRNA (PMID 25905778)
- [Resveratrol co-treated with Streptozocin] results in increased expression of LCN2 mRNA (PMID 25905778)
- Resveratrol inhibits the reaction [[Sucrose co-treated with Dietary Fats] results in decreased expression of LDLR mRNA] (PMID 23127599)
- Resveratrol inhibits the reaction [[Sucrose co-treated with Dietary Fats] results in decreased expression of LDLR protein] (PMID 23127599)
- [Fenofibrate co-treated with Resveratrol] inhibits the reaction [Fructose results in increased expression of LEP mRNA] (PMID 26973390)
- Resveratrol inhibits the reaction [bisphenol A results in decreased expression of LEP protein] (PMID 37570835)
- Resveratrol inhibits the reaction [Fructose results in increased expression of LEP mRNA] (PMID 26973390)
- [Resveratrol co-treated with Streptozocin] results in increased expression of LGALS3 mRNA (PMID 25905778)
- Resveratrol inhibits the reaction [Cadmium Chloride results in decreased expression of LHB protein] (PMID 24492640)
- [Resveratrol co-treated with Streptozocin] results in increased expression of LST1 mRNA (PMID 25905778)
- [Benzo(a)pyrene co-treated with Resveratrol] promotes the reaction [MAP1LC3B protein binds to TOMM20 protein] (PMID 32619457)
- Resveratrol promotes the reaction [Benzo(a)pyrene results in increased lipidation of MAP1LC3B protein] (PMID 32619457)
- Resveratrol promotes the reaction [MAP1LC3B protein binds to TOMM20 protein] (PMID 32619457)
- cyclopamine inhibits the reaction [Resveratrol results in increased expression of MAP2 protein] (PMID 24464877)
- Resveratrol inhibits the reaction [Streptozocin results in increased expression of MAP3K5 protein] (PMID 26499206)
- 2-(2-amino-3-methoxyphenyl)-4H-1-benzopyran-4-one inhibits the reaction [Resveratrol results in increased phosphorylation of and affects the localization of MAPK1 protein] (PMID 17984113)
- arginyl-glycyl-aspartic acid inhibits the reaction [Resveratrol results in increased phosphorylation of MAPK1 protein] (PMID 17984113)
- dorsomorphin inhibits the reaction [Resveratrol results in decreased expression of MAPK1 protein modified form] (PMID 27093858)
- N-(2-cyclohexyloxy-4-nitrophenyl)methanesulfonamide inhibits the reaction [Resveratrol promotes the reaction [MAPK1 protein binds to PTGS2 protein]] (PMID 17984113)
- [Resveratrol co-treated with Phytic Acid co-treated with ferulic acid co-treated with Quercetin] results in increased phosphorylation of MAPK1 protein (PMID 21203465)
- Resveratrol inhibits the reaction [1-palmitoyl-2-(5-oxovaleroyl)-sn-glycero-3-phosphorylcholine results in increased phosphorylation of MAPK1 protein] (PMID 24079413)
- Resveratrol inhibits the reaction [Glucose results in increased phosphorylation of MAPK1 protein] (PMID 24971582)
- Resveratrol inhibits the reaction [Hydrogen Peroxide results in increased activity of MAPK1 protein] (PMID 18835240)
- Resveratrol inhibits the reaction [Hydrogen Peroxide results in increased phosphorylation of MAPK1 protein] (PMID 19720069)
- Resveratrol inhibits the reaction [Lysophosphatidylcholines results in increased phosphorylation of MAPK1 protein] (PMID 20564508)
- Resveratrol inhibits the reaction [manganese chloride results in increased phosphorylation of MAPK1 protein] (PMID 23811825)
- Resveratrol inhibits the reaction [N-Formylmethionine Leucyl-Phenylalanine results in increased phosphorylation of MAPK1 protein] (PMID 16212921)
- Resveratrol inhibits the reaction [Streptozocin results in increased phosphorylation of and results in increased activity of MAPK1 protein] (PMID 20474069)
- Resveratrol inhibits the reaction [Streptozocin results in increased phosphorylation of MAPK1 protein] (PMID 21300041)
- Resveratrol inhibits the reaction [Tobacco Smoke Pollution results in increased phosphorylation of MAPK1 protein] (PMID 36183783)
- Resveratrol promotes the reaction [MAPK1 protein binds to PTGS2 protein] (PMID 17984113)
- Resveratrol results in decreased phosphorylation of and results in decreased activity of MAPK1 protein (PMID 20050970)
- Resveratrol results in increased phosphorylation of and affects the localization of MAPK1 protein (PMID 17984113)
- Resveratrol results in increased phosphorylation of and results in increased activity of MAPK1 protein (PMID 15882976, 16860989)
- Resveratrol inhibits the reaction [[Cholesterol co-treated with Ergosterol] results in increased expression of MAPK14 mRNA] (PMID 25833014)
- 2-(2-amino-3-methoxyphenyl)-4H-1-benzopyran-4-one inhibits the reaction [Resveratrol results in increased phosphorylation of and affects the localization of MAPK3 protein] (PMID 17984113)
- arginyl-glycyl-aspartic acid inhibits the reaction [Resveratrol results in increased phosphorylation of MAPK3 protein] (PMID 17984113)
- dorsomorphin inhibits the reaction [Resveratrol results in decreased expression of MAPK3 protein modified form] (PMID 27093858)
- N-(2-cyclohexyloxy-4-nitrophenyl)methanesulfonamide inhibits the reaction [Resveratrol promotes the reaction [MAPK3 protein binds to PTGS2 protein]] (PMID 17984113)
- [Resveratrol co-treated with Phytic Acid co-treated with ferulic acid co-treated with Quercetin] results in increased phosphorylation of MAPK3 protein (PMID 21203465)
- Resveratrol inhibits the reaction [1-palmitoyl-2-(5-oxovaleroyl)-sn-glycero-3-phosphorylcholine results in increased phosphorylation of MAPK3 protein] (PMID 24079413)
- Resveratrol inhibits the reaction [acetamiprid results in decreased expression of MAPK3 mRNA] (PMID 39067744)
- Resveratrol inhibits the reaction [Glucose results in increased phosphorylation of MAPK3 protein] (PMID 24971582)
- Resveratrol inhibits the reaction [Hydrogen Peroxide results in increased activity of MAPK3 protein] (PMID 18835240)
- Resveratrol inhibits the reaction [Hydrogen Peroxide results in increased phosphorylation of MAPK3 protein] (PMID 19720069)
- Resveratrol inhibits the reaction [Lysophosphatidylcholines results in increased phosphorylation of MAPK3 protein] (PMID 20564508)
- Resveratrol inhibits the reaction [manganese chloride results in increased phosphorylation of MAPK3 protein] (PMID 23811825)
- Resveratrol inhibits the reaction [N-Formylmethionine Leucyl-Phenylalanine results in increased phosphorylation of MAPK3 protein] (PMID 16212921)
- Resveratrol inhibits the reaction [Streptozocin results in increased phosphorylation of and results in increased activity of MAPK3 protein] (PMID 20474069)
- Resveratrol inhibits the reaction [Streptozocin results in increased phosphorylation of MAPK3 protein] (PMID 21300041)
- Resveratrol inhibits the reaction [Tobacco Smoke Pollution results in increased phosphorylation of MAPK3 protein] (PMID 36183783)
- Resveratrol promotes the reaction [MAPK3 protein binds to PTGS2 protein] (PMID 17984113)
- Resveratrol results in decreased phosphorylation of and results in decreased activity of MAPK3 protein (PMID 20050970)
